# protopine,[reduced NADPH---hemoprotein reductase]:oxygen oxidoreductase (6-hydroxylating)
KEGG reaction R04699

Equation:
Protopine + [Reduced NADPH---hemoprotein reductase] + Oxygen <=> 6-Hydroxyprotopine + [Oxidized NADPH---hemoprotein reductase] + H2O

Compounds:
H2O (C00001, H2O)
Oxygen (C00007, O2)
[Reduced NADPH---hemoprotein reductase] (C03024)
[Oxidized NADPH---hemoprotein reductase] (C03161)
Protopine (C05189, C20H19NO5)
6-Hydroxyprotopine (C05190, C20H19NO6)

Substrate-product pairs:
Protopine / 6-Hydroxyprotopine (RC01203)

Pathways:
Isoquinoline alkaloid biosynthesis (map00950)
Metabolic pathways (map01100)
Biosynthesis of secondary metabolites (map01110)

Modules:
Sanguinarine biosynthesis, (S)-reticuline => sanguinarine (M00945)

Enzymes:
protopine 6-monooxygenase (EC 1.14.14.98)

Orthologs:
protopine 6-monooxygenase (CYP82N2_3, K21693)

Cross-references:
RHEA: 22647
